Cld1p (UniProt N1P9W4) (part 8 of 13)

Organism: Saccharomyces cerevisiae S288C

Metabolites
CL(12:0/16:1(11Z)/20:1(11Z)/20:1(11Z)); CL(12:0/16:1(11Z)/20:1(11Z)/20:1(13Z)); CL(12:0/16:1(11Z)/20:1(11Z)/22:0); CL(12:0/16:1(11Z)/20:1(11Z)/22:1(11Z)); CL(12:0/16:1(11Z)/20:1(11Z)/22:1(9Z)); CL(12:0/16:1(11Z)/20:1(11Z)/24:0); CL(12:0/16:1(11Z)/20:1(11Z)/24:1(11Z)); CL(12:0/16:1(11Z)/20:1(11Z)/24:1(9Z)); CL(12:0/16:1(11Z)/20:1(13Z)/20:1(11Z)); CL(12:0/16:1(11Z)/20:1(13Z)/20:1(13Z)); CL(12:0/16:1(11Z)/20:1(13Z)/22:0); CL(12:0/16:1(11Z)/20:1(13Z)/22:1(11Z)); CL(12:0/16:1(11Z)/20:1(13Z)/22:1(9Z)); CL(12:0/16:1(11Z)/20:1(13Z)/24:0); CL(12:0/16:1(11Z)/20:1(13Z)/24:1(11Z)); CL(12:0/16:1(11Z)/20:1(13Z)/24:1(9Z)); CL(12:0/16:1(11Z)/22:0/22:0); CL(12:0/16:1(11Z)/22:0/22:1(11Z)); CL(12:0/16:1(11Z)/22:0/22:1(9Z)); CL(12:0/16:1(11Z)/22:1(11Z)/22:1(11Z)); CL(12:0/16:1(11Z)/22:1(11Z)/22:1(9Z)); CL(12:0/16:1(11Z)/22:1(9Z)/22:1(11Z)); CL(12:0/16:1(11Z)/22:1(9Z)/22:1(9Z)); CL(12:0/16:1(9Z)/16:1(11Z)/16:1(11Z)); CL(12:0/16:1(9Z)/16:1(11Z)/16:1(9Z)); CL(12:0/16:1(9Z)/16:1(11Z)/18:0); CL(12:0/16:1(9Z)/16:1(11Z)/18:1(11Z)); CL(12:0/16:1(9Z)/16:1(11Z)/18:1(9Z)); CL(12:0/16:1(9Z)/16:1(11Z)/20:0); CL(12:0/16:1(9Z)/16:1(11Z)/20:1(11Z)); CL(12:0/16:1(9Z)/16:1(11Z)/20:1(13Z)); CL(12:0/16:1(9Z)/16:1(11Z)/22:0); CL(12:0/16:1(9Z)/16:1(11Z)/22:1(11Z)); CL(12:0/16:1(9Z)/16:1(11Z)/22:1(9Z)); CL(12:0/16:1(9Z)/16:1(11Z)/24:0); CL(12:0/16:1(9Z)/16:1(11Z)/24:1(11Z)); CL(12:0/16:1(9Z)/16:1(11Z)/24:1(9Z)); CL(12:0/16:1(9Z)/16:1(11Z)/26:0); CL(12:0/16:1(9Z)/16:1(11Z)/26:1(11Z)); CL(12:0/16:1(9Z)/16:1(11Z)/26:1(9Z)); CL(12:0/16:1(9Z)/16:1(11Z)/28:0); CL(12:0/16:1(9Z)/16:1(11Z)/28:1(11Z)); CL(12:0/16:1(9Z)/16:1(11Z)/28:1(9Z)); CL(12:0/16:1(9Z)/16:1(9Z)/16:1(11Z)); CL(12:0/16:1(9Z)/16:1(9Z)/16:1(9Z)); CL(12:0/16:1(9Z)/16:1(9Z)/18:0); CL(12:0/16:1(9Z)/16:1(9Z)/18:1(11Z)); CL(12:0/16:1(9Z)/16:1(9Z)/18:1(9Z)); CL(12:0/16:1(9Z)/16:1(9Z)/20:0); CL(12:0/16:1(9Z)/16:1(9Z)/20:1(11Z)); CL(12:0/16:1(9Z)/16:1(9Z)/20:1(13Z)); CL(12:0/16:1(9Z)/16:1(9Z)/22:0); CL(12:0/16:1(9Z)/16:1(9Z)/22:1(11Z)); CL(12:0/16:1(9Z)/16:1(9Z)/22:1(9Z)); CL(12:0/16:1(9Z)/16:1(9Z)/24:0); CL(12:0/16:1(9Z)/16:1(9Z)/24:1(11Z)); CL(12:0/16:1(9Z)/16:1(9Z)/24:1(9Z)); CL(12:0/16:1(9Z)/16:1(9Z)/26:0); CL(12:0/16:1(9Z)/16:1(9Z)/26:1(11Z)); CL(12:0/16:1(9Z)/16:1(9Z)/26:1(9Z)); CL(12:0/16:1(9Z)/16:1(9Z)/28:0); CL(12:0/16:1(9Z)/16:1(9Z)/28:1(11Z)); CL(12:0/16:1(9Z)/16:1(9Z)/28:1(9Z)); CL(12:0/16:1(9Z)/18:0/18:0); CL(12:0/16:1(9Z)/18:0/18:1(11Z)); CL(12:0/16:1(9Z)/18:0/18:1(9Z)); CL(12:0/16:1(9Z)/18:0/20:0); CL(12:0/16:1(9Z)/18:0/20:1(11Z)); CL(12:0/16:1(9Z)/18:0/20:1(13Z)); CL(12:0/16:1(9Z)/18:0/22:0); CL(12:0/16:1(9Z)/18:0/22:1(11Z)); CL(12:0/16:1(9Z)/18:0/22:1(9Z)); CL(12:0/16:1(9Z)/18:0/24:0); CL(12:0/16:1(9Z)/18:0/24:1(11Z)); CL(12:0/16:1(9Z)/18:0/24:1(9Z)); CL(12:0/16:1(9Z)/18:0/26:0); CL(12:0/16:1(9Z)/18:0/26:1(11Z)); CL(12:0/16:1(9Z)/18:0/26:1(9Z)); CL(12:0/16:1(9Z)/18:1(11Z)/18:1(11Z)); CL(12:0/16:1(9Z)/18:1(11Z)/18:1(9Z)); CL(12:0/16:1(9Z)/18:1(11Z)/20:0); CL(12:0/16:1(9Z)/18:1(11Z)/20:1(11Z)); CL(12:0/16:1(9Z)/18:1(11Z)/20:1(13Z)); CL(12:0/16:1(9Z)/18:1(11Z)/22:0); CL(12:0/16:1(9Z)/18:1(11Z)/22:1(11Z)); CL(12:0/16:1(9Z)/18:1(11Z)/22:1(9Z)); CL(12:0/16:1(9Z)/18:1(11Z)/24:0); CL(12:0/16:1(9Z)/18:1(11Z)/24:1(11Z)); CL(12:0/16:1(9Z)/18:1(11Z)/24:1(9Z)); CL(12:0/16:1(9Z)/18:1(11Z)/26:0); CL(12:0/16:1(9Z)/18:1(11Z)/26:1(11Z)); CL(12:0/16:1(9Z)/18:1(11Z)/26:1(9Z)); CL(12:0/16:1(9Z)/18:1(9Z)/18:1(11Z)); CL(12:0/16:1(9Z)/18:1(9Z)/18:1(9Z)); CL(12:0/16:1(9Z)/18:1(9Z)/20:0); CL(12:0/16:1(9Z)/18:1(9Z)/20:1(11Z)); CL(12:0/16:1(9Z)/18:1(9Z)/20:1(13Z)); CL(12:0/16:1(9Z)/18:1(9Z)/22:0); CL(12:0/16:1(9Z)/18:1(9Z)/22:1(11Z)); CL(12:0/16:1(9Z)/18:1(9Z)/22:1(9Z)); CL(12:0/16:1(9Z)/18:1(9Z)/24:0); CL(12:0/16:1(9Z)/18:1(9Z)/24:1(11Z)); CL(12:0/16:1(9Z)/18:1(9Z)/24:1(9Z)); CL(12:0/16:1(9Z)/18:1(9Z)/26:0); CL(12:0/16:1(9Z)/18:1(9Z)/26:1(11Z)); CL(12:0/16:1(9Z)/18:1(9Z)/26:1(9Z)); CL(12:0/16:1(9Z)/20:0/20:0); CL(12:0/16:1(9Z)/20:0/20:1(11Z)); CL(12:0/16:1(9Z)/20:0/20:1(13Z)); CL(12:0/16:1(9Z)/20:0/22:0); CL(12:0/16:1(9Z)/20:0/22:1(11Z)); CL(12:0/16:1(9Z)/20:0/22:1(9Z)); CL(12:0/16:1(9Z)/20:0/24:0); CL(12:0/16:1(9Z)/20:0/24:1(11Z)); CL(12:0/16:1(9Z)/20:0/24:1(9Z)); CL(12:0/16:1(9Z)/20:1(11Z)/20:1(11Z)); CL(12:0/16:1(9Z)/20:1(11Z)/20:1(13Z)); CL(12:0/16:1(9Z)/20:1(11Z)/22:0); CL(12:0/16:1(9Z)/20:1(11Z)/22:1(11Z)); CL(12:0/16:1(9Z)/20:1(11Z)/22:1(9Z)); CL(12:0/16:1(9Z)/20:1(11Z)/24:0); CL(12:0/16:1(9Z)/20:1(11Z)/24:1(11Z)); CL(12:0/16:1(9Z)/20:1(11Z)/24:1(9Z)); CL(12:0/16:1(9Z)/20:1(13Z)/20:1(11Z)); CL(12:0/16:1(9Z)/20:1(13Z)/20:1(13Z)); CL(12:0/16:1(9Z)/20:1(13Z)/22:0); CL(12:0/16:1(9Z)/20:1(13Z)/22:1(11Z)); CL(12:0/16:1(9Z)/20:1(13Z)/22:1(9Z)); CL(12:0/16:1(9Z)/20:1(13Z)/24:0); CL(12:0/16:1(9Z)/20:1(13Z)/24:1(11Z)); CL(12:0/16:1(9Z)/20:1(13Z)/24:1(9Z)); CL(12:0/16:1(9Z)/22:0/22:0); CL(12:0/16:1(9Z)/22:0/22:1(11Z)); CL(12:0/16:1(9Z)/22:0/22:1(9Z)); CL(12:0/16:1(9Z)/22:1(11Z)/22:1(11Z)); CL(12:0/16:1(9Z)/22:1(11Z)/22:1(9Z)); CL(12:0/16:1(9Z)/22:1(9Z)/22:1(11Z)); CL(12:0/16:1(9Z)/22:1(9Z)/22:1(9Z)); CL(12:0/18:0/12:0/18:0); CL(12:0/18:0/18:0/18:0); CL(12:0/18:0/18:0/18:1(11Z)); CL(12:0/18:0/18:0/18:1(9Z)); CL(12:0/18:0/18:0/20:0); CL(12:0/18:0/18:0/20:1(11Z)); CL(12:0/18:0/18:0/20:1(13Z)); CL(12:0/18:0/18:0/22:0); CL(12:0/18:0/18:0/22:1(11Z)); CL(12:0/18:0/18:0/22:1(9Z)); CL(12:0/18:0/18:0/24:0); CL(12:0/18:0/18:0/24:1(11Z)); CL(12:0/18:0/18:0/24:1(9Z)); CL(12:0/18:0/18:1(11Z)/18:1(11Z)); CL(12:0/18:0/18:1(11Z)/18:1(9Z)); CL(12:0/18:0/18:1(11Z)/20:0); CL(12:0/18:0/18:1(11Z)/20:1(11Z)); CL(12:0/18:0/18:1(11Z)/20:1(13Z)); CL(12:0/18:0/18:1(11Z)/22:0); CL(12:0/18:0/18:1(11Z)/22:1(11Z)); CL(12:0/18:0/18:1(11Z)/22:1(9Z)); CL(12:0/18:0/18:1(11Z)/24:0); CL(12:0/18:0/18:1(11Z)/24:1(11Z)); CL(12:0/18:0/18:1(11Z)/24:1(9Z)); CL(12:0/18:0/18:1(9Z)/18:1(11Z)); CL(12:0/18:0/18:1(9Z)/18:1(9Z)); CL(12:0/18:0/18:1(9Z)/20:0); CL(12:0/18:0/18:1(9Z)/20:1(11Z)); CL(12:0/18:0/18:1(9Z)/20:1(13Z)); CL(12:0/18:0/18:1(9Z)/22:0); CL(12:0/18:0/18:1(9Z)/22:1(11Z)); CL(12:0/18:0/18:1(9Z)/22:1(9Z)); CL(12:0/18:0/18:1(9Z)/24:0); CL(12:0/18:0/18:1(9Z)/24:1(11Z)); CL(12:0/18:0/18:1(9Z)/24:1(9Z)); CL(12:0/18:0/20:0/20:0); CL(12:0/18:0/20:0/20:1(11Z)); CL(12:0/18:0/20:0/20:1(13Z)); CL(12:0/18:0/20:0/22:0); CL(12:0/18:0/20:0/22:1(11Z)); CL(12:0/18:0/20:0/22:1(9Z)); CL(12:0/18:0/20:1(11Z)/20:1(11Z)); CL(12:0/18:0/20:1(11Z)/20:1(13Z)); CL(12:0/18:0/20:1(11Z)/22:0); CL(12:0/18:0/20:1(11Z)/22:1(11Z)); CL(12:0/18:0/20:1(11Z)/22:1(9Z)); CL(12:0/18:0/20:1(13Z)/20:1(11Z)); CL(12:0/18:0/20:1(13Z)/20:1(13Z)); CL(12:0/18:0/20:1(13Z)/22:0); CL(12:0/18:0/20:1(13Z)/22:1(11Z)); CL(12:0/18:0/20:1(13Z)/22:1(9Z)); CL(12:0/18:1(11Z)/12:0/18:1(11Z)); CL(12:0/18:1(11Z)/12:0/18:1(9Z)); CL(12:0/18:1(11Z)/18:1(11Z)/18:1(11Z)); CL(12:0/18:1(11Z)/18:1(11Z)/18:1(9Z)); CL(12:0/18:1(11Z)/18:1(11Z)/20:0); CL(12:0/18:1(11Z)/18:1(11Z)/20:1(11Z)); CL(12:0/18:1(11Z)/18:1(11Z)/20:1(13Z)); CL(12:0/18:1(11Z)/18:1(11Z)/22:0); CL(12:0/18:1(11Z)/18:1(11Z)/22:1(11Z)); CL(12:0/18:1(11Z)/18:1(11Z)/22:1(9Z)); CL(12:0/18:1(11Z)/18:1(11Z)/24:0); CL(12:0/18:1(11Z)/18:1(11Z)/24:1(11Z)); CL(12:0/18:1(11Z)/18:1(11Z)/24:1(9Z)); CL(12:0/18:1(11Z)/18:1(9Z)/18:1(11Z)); CL(12:0/18:1(11Z)/18:1(9Z)/18:1(9Z)); CL(12:0/18:1(11Z)/18:1(9Z)/20:0); CL(12:0/18:1(11Z)/18:1(9Z)/20:1(11Z)); CL(12:0/18:1(11Z)/18:1(9Z)/20:1(13Z)); CL(12:0/18:1(11Z)/18:1(9Z)/22:0); CL(12:0/18:1(11Z)/18:1(9Z)/22:1(11Z)); CL(12:0/18:1(11Z)/18:1(9Z)/22:1(9Z)); CL(12:0/18:1(11Z)/18:1(9Z)/24:0); CL(12:0/18:1(11Z)/18:1(9Z)/24:1(11Z)); CL(12:0/18:1(11Z)/18:1(9Z)/24:1(9Z)); CL(12:0/18:1(11Z)/20:0/20:0); CL(12:0/18:1(11Z)/20:0/20:1(11Z)); CL(12:0/18:1(11Z)/20:0/20:1(13Z)); CL(12:0/18:1(11Z)/20:0/22:0); CL(12:0/18:1(11Z)/20:0/22:1(11Z)); CL(12:0/18:1(11Z)/20:0/22:1(9Z)); CL(12:0/18:1(11Z)/20:1(11Z)/20:1(11Z)); CL(12:0/18:1(11Z)/20:1(11Z)/20:1(13Z)); CL(12:0/18:1(11Z)/20:1(11Z)/22:0); CL(12:0/18:1(11Z)/20:1(11Z)/22:1(11Z)); CL(12:0/18:1(11Z)/20:1(11Z)/22:1(9Z)); CL(12:0/18:1(11Z)/20:1(13Z)/20:1(11Z)); CL(12:0/18:1(11Z)/20:1(13Z)/20:1(13Z)); CL(12:0/18:1(11Z)/20:1(13Z)/22:0); CL(12:0/18:1(11Z)/20:1(13Z)/22:1(11Z)); CL(12:0/18:1(11Z)/20:1(13Z)/22:1(9Z)); CL(12:0/18:1(9Z)/12:0/18:1(11Z)); CL(12:0/18:1(9Z)/12:0/18:1(9Z)); CL(12:0/18:1(9Z)/18:1(11Z)/18:1(11Z)); CL(12:0/18:1(9Z)/18:1(11Z)/18:1(9Z)); CL(12:0/18:1(9Z)/18:1(11Z)/20:0); CL(12:0/18:1(9Z)/18:1(11Z)/20:1(11Z)); CL(12:0/18:1(9Z)/18:1(11Z)/20:1(13Z)); CL(12:0/18:1(9Z)/18:1(11Z)/22:0); CL(12:0/18:1(9Z)/18:1(11Z)/22:1(11Z)); CL(12:0/18:1(9Z)/18:1(11Z)/22:1(9Z)); CL(12:0/18:1(9Z)/18:1(11Z)/24:0); CL(12:0/18:1(9Z)/18:1(11Z)/24:1(11Z)); CL(12:0/18:1(9Z)/18:1(11Z)/24:1(9Z)); CL(12:0/18:1(9Z)/18:1(9Z)/18:1(11Z)); CL(12:0/18:1(9Z)/18:1(9Z)/18:1(9Z)); CL(12:0/18:1(9Z)/18:1(9Z)/20:0); CL(12:0/18:1(9Z)/18:1(9Z)/20:1(11Z)); CL(12:0/18:1(9Z)/18:1(9Z)/20:1(13Z)); CL(12:0/18:1(9Z)/18:1(9Z)/22:0); CL(12:0/18:1(9Z)/18:1(9Z)/22:1(11Z)); CL(12:0/18:1(9Z)/18:1(9Z)/22:1(9Z)); CL(12:0/18:1(9Z)/18:1(9Z)/24:0); CL(12:0/18:1(9Z)/18:1(9Z)/24:1(11Z)); CL(12:0/18:1(9Z)/18:1(9Z)/24:1(9Z)); CL(12:0/18:1(9Z)/20:0/20:0); CL(12:0/18:1(9Z)/20:0/20:1(11Z)); CL(12:0/18:1(9Z)/20:0/20:1(13Z)); CL(12:0/18:1(9Z)/20:0/22:0); CL(12:0/18:1(9Z)/20:0/22:1(11Z)); CL(12:0/18:1(9Z)/20:0/22:1(9Z)); CL(12:0/18:1(9Z)/20:1(11Z)/20:1(11Z)); CL(12:0/18:1(9Z)/20:1(11Z)/20:1(13Z)); CL(12:0/18:1(9Z)/20:1(11Z)/22:0); CL(12:0/18:1(9Z)/20:1(11Z)/22:1(11Z)); CL(12:0/18:1(9Z)/20:1(11Z)/22:1(9Z)); CL(12:0/18:1(9Z)/20:1(13Z)/20:1(11Z)); CL(12:0/18:1(9Z)/20:1(13Z)/20:1(13Z)); CL(12:0/18:1(9Z)/20:1(13Z)/22:0); CL(12:0/18:1(9Z)/20:1(13Z)/22:1(11Z)); CL(12:0/18:1(9Z)/20:1(13Z)/22:1(9Z)); CL(12:0/20:0/12:0/20:0); CL(12:0/20:0/20:0/20:0); CL(12:0/20:0/20:0/20:1(11Z)); CL(12:0/20:0/20:0/20:1(13Z)); CL(12:0/20:0/20:1(11Z)/20:1(11Z)); CL(12:0/20:0/20:1(11Z)/20:1(13Z)); CL(12:0/20:0/20:1(13Z)/20:1(11Z)); CL(12:0/20:0/20:1(13Z)/20:1(13Z)); CL(12:0/20:1(11Z)/12:0/20:1(11Z)); CL(12:0/20:1(11Z)/12:0/20:1(13Z)); CL(12:0/20:1(11Z)/20:1(11Z)/20:1(11Z)); CL(12:0/20:1(11Z)/20:1(11Z)/20:1(13Z)); CL(12:0/20:1(11Z)/20:1(13Z)/20:1(11Z)); CL(12:0/20:1(11Z)/20:1(13Z)/20:1(13Z)); CL(12:0/20:1(13Z)/12:0/20:1(11Z)); CL(12:0/20:1(13Z)/12:0/20:1(13Z)); CL(12:0/20:1(13Z)/20:1(11Z)/20:1(11Z)); CL(12:0/20:1(13Z)/20:1(11Z)/20:1(13Z)); CL(12:0/20:1(13Z)/20:1(13Z)/20:1(11Z)); CL(12:0/20:1(13Z)/20:1(13Z)/20:1(13Z)); CL(12:0/22:0/12:0/22:0); CL(12:0/22:1(11Z)/12:0/22:1(11Z)); CL(12:0/22:1(11Z)/12:0/22:1(9Z)); CL(12:0/22:1(9Z)/12:0/22:1(11Z)); CL(12:0/22:1(9Z)/12:0/22:1(9Z)); CL(12:0/23:1(11Z)/12:0/23:1(11Z)); CL(12:0/23:1(11Z)/12:0/23:1(9Z)); CL(12:0/23:1(9Z)/12:0/23:1(11Z)); CL(12:0/23:1(9Z)/12:0/23:1(9Z)); CL(12:0/24:0/12:0/24:0); CL(12:0/24:1(11Z)/12:0/24:1(11Z)); CL(12:0/24:1(11Z)/12:0/24:1(9Z)); CL(12:0/24:1(9Z)/12:0/24:1(11Z)); CL(12:0/24:1(9Z)/12:0/24:1(9Z)); CL(14:0/14:0/14:0/16:0); CL(14:0/14:0/14:0/18:0); CL(14:0/14:0/14:0/18:1(11Z)); CL(14:0/14:0/14:0/18:1(9Z)); CL(14:0/14:0/14:0/20:0); CL(14:0/14:0/14:0/20:1(11Z)); CL(14:0/14:0/14:0/20:1(13Z)); CL(14:0/14:0/14:0/22:0); CL(14:0/14:0/14:0/22:1(11Z)); CL(14:0/14:0/14:0/22:1(9Z)); CL(14:0/14:0/14:0/24:0); CL(14:0/14:0/14:0/24:1(11Z)); CL(14:0/14:0/14:0/24:1(9Z)); CL(14:0/14:0/14:0/26:0); CL(14:0/14:0/14:0/26:1(11Z)); CL(14:0/14:0/14:0/26:1(9Z)); CL(14:0/14:0/14:0/28:0); CL(14:0/14:0/14:0/28:1(11Z)); CL(14:0/14:0/14:0/28:1(9Z)); CL(14:0/14:0/14:0/30:0); CL(14:0/14:0/14:1(11Z)/18:0); CL(14:0/14:0/14:1(11Z)/18:1(11Z)); CL(14:0/14:0/14:1(11Z)/18:1(9Z)); CL(14:0/14:0/14:1(11Z)/20:0); CL(14:0/14:0/14:1(11Z)/20:1(11Z)); CL(14:0/14:0/14:1(11Z)/20:1(13Z)); CL(14:0/14:0/14:1(11Z)/22:0); CL(14:0/14:0/14:1(11Z)/22:1(11Z)); CL(14:0/14:0/14:1(11Z)/22:1(9Z)); CL(14:0/14:0/14:1(11Z)/24:0); CL(14:0/14:0/14:1(11Z)/24:1(11Z)); CL(14:0/14:0/14:1(11Z)/24:1(9Z)); CL(14:0/14:0/14:1(11Z)/26:0); CL(14:0/14:0/14:1(11Z)/26:1(11Z)); CL(14:0/14:0/14:1(11Z)/26:1(9Z)); CL(14:0/14:0/14:1(11Z)/28:0); CL(14:0/14:0/14:1(11Z)/28:1(11Z)); CL(14:0/14:0/14:1(11Z)/28:1(9Z)); CL(14:0/14:0/14:1(11Z)/30:0); CL(14:0/14:0/14:1(9Z)/18:0); CL(14:0/14:0/14:1(9Z)/18:1(11Z)); CL(14:0/14:0/14:1(9Z)/18:1(9Z)); CL(14:0/14:0/14:1(9Z)/20:0); CL(14:0/14:0/14:1(9Z)/20:1(11Z)); CL(14:0/14:0/14:1(9Z)/20:1(13Z)); CL(14:0/14:0/14:1(9Z)/22:0); CL(14:0/14:0/14:1(9Z)/22:1(11Z)); CL(14:0/14:0/14:1(9Z)/22:1(9Z)); CL(14:0/14:0/14:1(9Z)/24:0); CL(14:0/14:0/14:1(9Z)/24:1(11Z)); CL(14:0/14:0/14:1(9Z)/24:1(9Z)); CL(14:0/14:0/14:1(9Z)/26:0); CL(14:0/14:0/14:1(9Z)/26:1(11Z)); CL(14:0/14:0/14:1(9Z)/26:1(9Z)); CL(14:0/14:0/14:1(9Z)/28:0); CL(14:0/14:0/14:1(9Z)/28:1(11Z)); CL(14:0/14:0/14:1(9Z)/28:1(9Z)); CL(14:0/14:0/14:1(9Z)/30:0); CL(14:0/14:0/15:0/23:1(11Z)); CL(14:0/14:0/15:0/23:1(9Z)); CL(14:0/14:0/15:0/25:0); CL(14:0/14:0/15:0/25:1(11Z)); CL(14:0/14:0/15:0/25:1(9Z)); CL(14:0/14:0/15:0/27:0); CL(14:0/14:0/15:0/27:1(11Z)); CL(14:0/14:0/15:0/27:1(9Z)); CL(14:0/14:0/15:0/29:0); CL(14:0/14:0/15:1(11Z)/23:1(11Z)); CL(14:0/14:0/15:1(11Z)/23:1(9Z)); CL(14:0/14:0/15:1(11Z)/25:0); CL(14:0/14:0/15:1(11Z)/25:1(11Z)); CL(14:0/14:0/15:1(11Z)/25:1(9Z)); CL(14:0/14:0/15:1(11Z)/27:0); CL(14:0/14:0/15:1(11Z)/27:1(11Z)); CL(14:0/14:0/15:1(11Z)/27:1(9Z)); CL(14:0/14:0/15:1(11Z)/29:0); CL(14:0/14:0/15:1(9Z)/23:1(11Z)); CL(14:0/14:0/15:1(9Z)/23:1(9Z)); CL(14:0/14:0/15:1(9Z)/25:0); CL(14:0/14:0/15:1(9Z)/25:1(11Z)); CL(14:0/14:0/15:1(9Z)/25:1(9Z)); CL(14:0/14:0/15:1(9Z)/27:0); CL(14:0/14:0/15:1(9Z)/27:1(11Z)); CL(14:0/14:0/15:1(9Z)/27:1(9Z)); CL(14:0/14:0/15:1(9Z)/29:0); CL(14:0/14:0/16:0/16:1(11Z)); CL(14:0/14:0/16:0/16:1(9Z)); CL(14:0/14:0/16:0/18:0); CL(14:0/14:0/16:0/18:1(11Z)); CL(14:0/14:0/16:0/18:1(9Z)); CL(14:0/14:0/16:0/20:0); CL(14:0/14:0/16:0/20:1(11Z)); CL(14:0/14:0/16:0/20:1(13Z)); CL(14:0/14:0/16:0/22:0); CL(14:0/14:0/16:0/22:1(11Z)); CL(14:0/14:0/16:0/22:1(9Z)); CL(14:0/14:0/16:0/24:0); CL(14:0/14:0/16:0/24:1(11Z)); CL(14:0/14:0/16:0/24:1(9Z)); CL(14:0/14:0/16:0/26:0); CL(14:0/14:0/16:0/26:1(11Z)); CL(14:0/14:0/16:0/26:1(9Z)); CL(14:0/14:0/16:0/28:0); CL(14:0/14:0/16:0/28:1(11Z)); CL(14:0/14:0/16:0/28:1(9Z)); CL(14:0/14:0/16:1(11Z)/18:0); CL(14:0/14:0/16:1(11Z)/18:1(11Z)); CL(14:0/14:0/16:1(11Z)/18:1(9Z)); CL(14:0/14:0/16:1(11Z)/20:0); CL(14:0/14:0/16:1(11Z)/20:1(11Z)); CL(14:0/14:0/16:1(11Z)/20:1(13Z)); CL(14:0/14:0/16:1(11Z)/22:0); CL(14:0/14:0/16:1(11Z)/22:1(11Z)); CL(14:0/14:0/16:1(11Z)/22:1(9Z)); CL(14:0/14:0/16:1(11Z)/24:0); CL(14:0/14:0/16:1(11Z)/24:1(11Z)); CL(14:0/14:0/16:1(11Z)/24:1(9Z)); CL(14:0/14:0/16:1(11Z)/26:0); CL(14:0/14:0/16:1(11Z)/26:1(11Z)); CL(14:0/14:0/16:1(11Z)/26:1(9Z)); CL(14:0/14:0/16:1(11Z)/28:0); CL(14:0/14:0/16:1(11Z)/28:1(11Z)); CL(14:0/14:0/16:1(11Z)/28:1(9Z)); CL(14:0/14:0/16:1(9Z)/18:0); CL(14:0/14:0/16:1(9Z)/18:1(11Z)); CL(14:0/14:0/16:1(9Z)/18:1(9Z)); CL(14:0/14:0/16:1(9Z)/20:0); CL(14:0/14:0/16:1(9Z)/20:1(11Z)); CL(14:0/14:0/16:1(9Z)/20:1(13Z)); CL(14:0/14:0/16:1(9Z)/22:0); CL(14:0/14:0/16:1(9Z)/22:1(11Z)); CL(14:0/14:0/16:1(9Z)/22:1(9Z)); CL(14:0/14:0/16:1(9Z)/24:0); CL(14:0/14:0/16:1(9Z)/24:1(11Z)); CL(14:0/14:0/16:1(9Z)/24:1(9Z)); CL(14:0/14:0/16:1(9Z)/26:0); CL(14:0/14:0/16:1(9Z)/26:1(11Z)); CL(14:0/14:0/16:1(9Z)/26:1(9Z)); CL(14:0/14:0/16:1(9Z)/28:0); CL(14:0/14:0/16:1(9Z)/28:1(11Z)); CL(14:0/14:0/16:1(9Z)/28:1(9Z)); CL(14:0/14:0/18:0/18:1(11Z)); CL(14:0/14:0/18:0/18:1(9Z)); CL(14:0/14:0/18:0/20:0); CL(14:0/14:0/18:0/20:1(11Z)); CL(14:0/14:0/18:0/20:1(13Z)); CL(14:0/14:0/18:0/22:0); CL(14:0/14:0/18:0/22:1(11Z)); CL(14:0/14:0/18:0/22:1(9Z)); CL(14:0/14:0/18:0/24:0); CL(14:0/14:0/18:0/24:1(11Z)); CL(14:0/14:0/18:0/24:1(9Z)); CL(14:0/14:0/18:0/26:0); CL(14:0/14:0/18:0/26:1(11Z)); CL(14:0/14:0/18:0/26:1(9Z)); CL(14:0/14:0/18:1(11Z)/20:0); CL(14:0/14:0/18:1(11Z)/20:1(11Z)); CL(14:0/14:0/18:1(11Z)/20:1(13Z)); CL(14:0/14:0/18:1(11Z)/22:0); CL(14:0/14:0/18:1(11Z)/22:1(11Z)); CL(14:0/14:0/18:1(11Z)/22:1(9Z)); CL(14:0/14:0/18:1(11Z)/24:0); CL(14:0/14:0/18:1(11Z)/24:1(11Z)); CL(14:0/14:0/18:1(11Z)/24:1(9Z)); CL(14:0/14:0/18:1(11Z)/26:0); CL(14:0/14:0/18:1(11Z)/26:1(11Z)); CL(14:0/14:0/18:1(11Z)/26:1(9Z)); CL(14:0/14:0/18:1(9Z)/20:0); CL(14:0/14:0/18:1(9Z)/20:1(11Z)); CL(14:0/14:0/18:1(9Z)/20:1(13Z)); CL(14:0/14:0/18:1(9Z)/22:0); CL(14:0/14:0/18:1(9Z)/22:1(11Z)); CL(14:0/14:0/18:1(9Z)/22:1(9Z)); CL(14:0/14:0/18:1(9Z)/24:0); CL(14:0/14:0/18:1(9Z)/24:1(11Z)); CL(14:0/14:0/18:1(9Z)/24:1(9Z)); CL(14:0/14:0/18:1(9Z)/26:0); CL(14:0/14:0/18:1(9Z)/26:1(11Z)); CL(14:0/14:0/18:1(9Z)/26:1(9Z)); CL(14:0/14:0/20:0/20:1(11Z)); CL(14:0/14:0/20:0/20:1(13Z)); CL(14:0/14:0/20:0/22:0); CL(14:0/14:0/20:0/22:1(11Z)); CL(14:0/14:0/20:0/22:1(9Z)); CL(14:0/14:0/20:0/24:0); CL(14:0/14:0/20:0/24:1(11Z)); CL(14:0/14:0/20:0/24:1(9Z)); CL(14:0/14:0/20:1(11Z)/22:0); CL(14:0/14:0/20:1(11Z)/22:1(11Z)); CL(14:0/14:0/20:1(11Z)/22:1(9Z)); CL(14:0/14:0/20:1(11Z)/24:0); CL(14:0/14:0/20:1(11Z)/24:1(11Z)); CL(14:0/14:0/20:1(11Z)/24:1(9Z)); CL(14:0/14:0/20:1(13Z)/22:0); CL(14:0/14:0/20:1(13Z)/22:1(11Z)); CL(14:0/14:0/20:1(13Z)/22:1(9Z)); CL(14:0/14:0/20:1(13Z)/24:0); CL(14:0/14:0/20:1(13Z)/24:1(11Z)); CL(14:0/14:0/20:1(13Z)/24:1(9Z)); CL(14:0/14:0/22:0/22:1(11Z)); CL(14:0/14:0/22:0/22:1(9Z)); CL(14:0/14:1(11Z)/14:1(11Z)/18:0); CL(14:0/14:1(11Z)/14:1(11Z)/18:1(11Z)); CL(14:0/14:1(11Z)/14:1(11Z)/18:1(9Z)); CL(14:0/14:1(11Z)/14:1(11Z)/20:0); CL(14:0/14:1(11Z)/14:1(11Z)/20:1(11Z)); CL(14:0/14:1(11Z)/14:1(11Z)/20:1(13Z)); CL(14:0/14:1(11Z)/14:1(11Z)/22:0); CL(14:0/14:1(11Z)/14:1(11Z)/22:1(11Z)); CL(14:0/14:1(11Z)/14:1(11Z)/22:1(9Z)); CL(14:0/14:1(11Z)/14:1(11Z)/24:0); CL(14:0/14:1(11Z)/14:1(11Z)/24:1(11Z)); CL(14:0/14:1(11Z)/14:1(11Z)/24:1(9Z)); CL(14:0/14:1(11Z)/14:1(11Z)/26:0); CL(14:0/14:1(11Z)/14:1(11Z)/26:1(11Z)); CL(14:0/14:1(11Z)/14:1(11Z)/26:1(9Z)); CL(14:0/14:1(11Z)/14:1(11Z)/28:0); CL(14:0/14:1(11Z)/14:1(11Z)/28:1(11Z)); CL(14:0/14:1(11Z)/14:1(11Z)/28:1(9Z)); CL(14:0/14:1(11Z)/14:1(11Z)/30:0); CL(14:0/14:1(11Z)/14:1(9Z)/18:0); CL(14:0/14:1(11Z)/14:1(9Z)/18:1(11Z)); CL(14:0/14:1(11Z)/14:1(9Z)/18:1(9Z)); CL(14:0/14:1(11Z)/14:1(9Z)/20:0); CL(14:0/14:1(11Z)/14:1(9Z)/20:1(11Z)); CL(14:0/14:1(11Z)/14:1(9Z)/20:1(13Z)); CL(14:0/14:1(11Z)/14:1(9Z)/22:0); CL(14:0/14:1(11Z)/14:1(9Z)/22:1(11Z)); CL(14:0/14:1(11Z)/14:1(9Z)/22:1(9Z)); CL(14:0/14:1(11Z)/14:1(9Z)/24:0); CL(14:0/14:1(11Z)/14:1(9Z)/24:1(11Z)); CL(14:0/14:1(11Z)/14:1(9Z)/24:1(9Z)); CL(14:0/14:1(11Z)/14:1(9Z)/26:0); CL(14:0/14:1(11Z)/14:1(9Z)/26:1(11Z)); CL(14:0/14:1(11Z)/14:1(9Z)/26:1(9Z)); CL(14:0/14:1(11Z)/14:1(9Z)/28:0); CL(14:0/14:1(11Z)/14:1(9Z)/28:1(11Z)); CL(14:0/14:1(11Z)/14:1(9Z)/28:1(9Z)); CL(14:0/14:1(11Z)/14:1(9Z)/30:0); CL(14:0/14:1(11Z)/15:0/23:1(11Z)); CL(14:0/14:1(11Z)/15:0/23:1(9Z)); CL(14:0/14:1(11Z)/15:0/25:0); CL(14:0/14:1(11Z)/15:0/25:1(11Z)); CL(14:0/14:1(11Z)/15:0/25:1(9Z)); CL(14:0/14:1(11Z)/15:0/27:0); CL(14:0/14:1(11Z)/15:0/27:1(11Z)); CL(14:0/14:1(11Z)/15:0/27:1(9Z)); CL(14:0/14:1(11Z)/15:0/29:0); CL(14:0/14:1(11Z)/15:1(11Z)/23:1(11Z)); CL(14:0/14:1(11Z)/15:1(11Z)/23:1(9Z)); CL(14:0/14:1(11Z)/15:1(11Z)/25:0); CL(14:0/14:1(11Z)/15:1(11Z)/25:1(11Z)); CL(14:0/14:1(11Z)/15:1(11Z)/25:1(9Z)); CL(14:0/14:1(11Z)/15:1(11Z)/27:0); CL(14:0/14:1(11Z)/15:1(11Z)/27:1(11Z)); CL(14:0/14:1(11Z)/15:1(11Z)/27:1(9Z)); CL(14:0/14:1(11Z)/15:1(11Z)/29:0); CL(14:0/14:1(11Z)/15:1(9Z)/23:1(11Z)); CL(14:0/14:1(11Z)/15:1(9Z)/23:1(9Z)); CL(14:0/14:1(11Z)/15:1(9Z)/25:0); CL(14:0/14:1(11Z)/15:1(9Z)/25:1(11Z)); CL(14:0/14:1(11Z)/15:1(9Z)/25:1(9Z)); CL(14:0/14:1(11Z)/15:1(9Z)/27:0); CL(14:0/14:1(11Z)/15:1(9Z)/27:1(11Z)); CL(14:0/14:1(11Z)/15:1(9Z)/27:1(9Z)); CL(14:0/14:1(11Z)/15:1(9Z)/29:0); CL(14:0/14:1(11Z)/16:0/16:0); CL(14:0/14:1(11Z)/16:0/16:1(11Z)); CL(14:0/14:1(11Z)/16:0/16:1(9Z)); CL(14:0/14:1(11Z)/16:0/18:0); CL(14:0/14:1(11Z)/16:0/18:1(11Z)); CL(14:0/14:1(11Z)/16:0/18:1(9Z)); CL(14:0/14:1(11Z)/16:0/20:0); CL(14:0/14:1(11Z)/16:0/20:1(11Z)); CL(14:0/14:1(11Z)/16:0/20:1(13Z)); CL(14:0/14:1(11Z)/16:0/22:0); CL(14:0/14:1(11Z)/16:0/22:1(11Z)); CL(14:0/14:1(11Z)/16:0/22:1(9Z)); CL(14:0/14:1(11Z)/16:0/24:0); CL(14:0/14:1(11Z)/16:0/24:1(11Z)); CL(14:0/14:1(11Z)/16:0/24:1(9Z)); CL(14:0/14:1(11Z)/16:0/26:0); CL(14:0/14:1(11Z)/16:0/26:1(11Z)); CL(14:0/14:1(11Z)/16:0/26:1(9Z)); CL(14:0/14:1(11Z)/16:0/28:0); CL(14:0/14:1(11Z)/16:0/28:1(11Z)); CL(14:0/14:1(11Z)/16:0/28:1(9Z)); CL(14:0/14:1(11Z)/16:1(11Z)/16:1(11Z)); CL(14:0/14:1(11Z)/16:1(11Z)/16:1(9Z)); CL(14:0/14:1(11Z)/16:1(11Z)/18:0); CL(14:0/14:1(11Z)/16:1(11Z)/18:1(11Z)); CL(14:0/14:1(11Z)/16:1(11Z)/18:1(9Z)); CL(14:0/14:1(11Z)/16:1(11Z)/20:0); CL(14:0/14:1(11Z)/16:1(11Z)/20:1(11Z)); CL(14:0/14:1(11Z)/16:1(11Z)/20:1(13Z)); CL(14:0/14:1(11Z)/16:1(11Z)/22:0); CL(14:0/14:1(11Z)/16:1(11Z)/22:1(11Z)); CL(14:0/14:1(11Z)/16:1(11Z)/22:1(9Z)); CL(14:0/14:1(11Z)/16:1(11Z)/24:0); CL(14:0/14:1(11Z)/16:1(11Z)/24:1(11Z)); CL(14:0/14:1(11Z)/16:1(11Z)/24:1(9Z)); CL(14:0/14:1(11Z)/16:1(11Z)/26:0); CL(14:0/14:1(11Z)/16:1(11Z)/26:1(11Z)); CL(14:0/14:1(11Z)/16:1(11Z)/26:1(9Z)); CL(14:0/14:1(11Z)/16:1(11Z)/28:0); CL(14:0/14:1(11Z)/16:1(11Z)/28:1(11Z)); CL(14:0/14:1(11Z)/16:1(11Z)/28:1(9Z)); CL(14:0/14:1(11Z)/16:1(9Z)/16:1(11Z)); CL(14:0/14:1(11Z)/16:1(9Z)/16:1(9Z)); CL(14:0/14:1(11Z)/16:1(9Z)/18:0); CL(14:0/14:1(11Z)/16:1(9Z)/18:1(11Z)); CL(14:0/14:1(11Z)/16:1(9Z)/18:1(9Z)); CL(14:0/14:1(11Z)/16:1(9Z)/20:0); CL(14:0/14:1(11Z)/16:1(9Z)/20:1(11Z)); CL(14:0/14:1(11Z)/16:1(9Z)/20:1(13Z)); CL(14:0/14:1(11Z)/16:1(9Z)/22:0); CL(14:0/14:1(11Z)/16:1(9Z)/22:1(11Z)); CL(14:0/14:1(11Z)/16:1(9Z)/22:1(9Z)); CL(14:0/14:1(11Z)/16:1(9Z)/24:0); CL(14:0/14:1(11Z)/16:1(9Z)/24:1(11Z)); CL(14:0/14:1(11Z)/16:1(9Z)/24:1(9Z)); CL(14:0/14:1(11Z)/16:1(9Z)/26:0); CL(14:0/14:1(11Z)/16:1(9Z)/26:1(11Z)); CL(14:0/14:1(11Z)/16:1(9Z)/26:1(9Z)); CL(14:0/14:1(11Z)/16:1(9Z)/28:0); CL(14:0/14:1(11Z)/16:1(9Z)/28:1(11Z)); CL(14:0/14:1(11Z)/16:1(9Z)/28:1(9Z)); CL(14:0/14:1(11Z)/18:0/18:0); CL(14:0/14:1(11Z)/18:0/18:1(11Z)); CL(14:0/14:1(11Z)/18:0/18:1(9Z)); CL(14:0/14:1(11Z)/18:0/20:0); CL(14:0/14:1(11Z)/18:0/20:1(11Z)); CL(14:0/14:1(11Z)/18:0/20:1(13Z)); CL(14:0/14:1(11Z)/18:0/22:0); CL(14:0/14:1(11Z)/18:0/22:1(11Z)); CL(14:0/14:1(11Z)/18:0/22:1(9Z)); CL(14:0/14:1(11Z)/18:0/24:0); CL(14:0/14:1(11Z)/18:0/24:1(11Z)); CL(14:0/14:1(11Z)/18:0/24:1(9Z)); CL(14:0/14:1(11Z)/18:0/26:0); CL(14:0/14:1(11Z)/18:0/26:1(11Z)); CL(14:0/14:1(11Z)/18:0/26:1(9Z)); CL(14:0/14:1(11Z)/18:1(11Z)/18:1(11Z)); CL(14:0/14:1(11Z)/18:1(11Z)/18:1(9Z)); CL(14:0/14:1(11Z)/18:1(11Z)/20:0); CL(14:0/14:1(11Z)/18:1(11Z)/20:1(11Z)); CL(14:0/14:1(11Z)/18:1(11Z)/20:1(13Z)); CL(14:0/14:1(11Z)/18:1(11Z)/22:0); CL(14:0/14:1(11Z)/18:1(11Z)/22:1(11Z)); CL(14:0/14:1(11Z)/18:1(11Z)/22:1(9Z)); CL(14:0/14:1(11Z)/18:1(11Z)/24:0); CL(14:0/14:1(11Z)/18:1(11Z)/24:1(11Z)); CL(14:0/14:1(11Z)/18:1(11Z)/24:1(9Z)); CL(14:0/14:1(11Z)/18:1(11Z)/26:0); CL(14:0/14:1(11Z)/18:1(11Z)/26:1(11Z)); CL(14:0/14:1(11Z)/18:1(11Z)/26:1(9Z)); CL(14:0/14:1(11Z)/18:1(9Z)/18:1(11Z)); CL(14:0/14:1(11Z)/18:1(9Z)/18:1(9Z)); CL(14:0/14:1(11Z)/18:1(9Z)/20:0); CL(14:0/14:1(11Z)/18:1(9Z)/20:1(11Z)); CL(14:0/14:1(11Z)/18:1(9Z)/20:1(13Z)); CL(14:0/14:1(11Z)/18:1(9Z)/22:0); CL(14:0/14:1(11Z)/18:1(9Z)/22:1(11Z)); CL(14:0/14:1(11Z)/18:1(9Z)/22:1(9Z)); CL(14:0/14:1(11Z)/18:1(9Z)/24:0); CL(14:0/14:1(11Z)/18:1(9Z)/24:1(11Z)); CL(14:0/14:1(11Z)/18:1(9Z)/24:1(9Z)); CL(14:0/14:1(11Z)/18:1(9Z)/26:0); CL(14:0/14:1(11Z)/18:1(9Z)/26:1(11Z)); CL(14:0/14:1(11Z)/18:1(9Z)/26:1(9Z)); CL(14:0/14:1(11Z)/20:0/20:0); CL(14:0/14:1(11Z)/20:0/20:1(11Z)); CL(14:0/14:1(11Z)/20:0/20:1(13Z)); CL(14:0/14:1(11Z)/20:0/22:0); CL(14:0/14:1(11Z)/20:0/22:1(11Z)); CL(14:0/14:1(11Z)/20:0/22:1(9Z)); CL(14:0/14:1(11Z)/20:0/24:0)